TIGD5 (Homo sapiens): relations recorded in Comparative Toxicogenomics Database

TIGD5 is affected by 2-palmitoylglycerol [PMID 37199045]; Resveratrol [PMID 23557933]; all-trans-retinoic acid [PMID 33167477]; atrazine [PMID 22378314]; cadmium atom [PMID 24376830]; cisplatin [PMID 27392435]; copper(II) sulfate [PMID 19549813]; iron dichloride [PMID 35984750]; temozolomide [PMID 31758290]; urethane [PMID 28818685]; valproic acid [PMID 29154799].